TTPA, tocopherol (alpha) transfer protein (Macaca mulatta)
==========================================================

Lipid-related gene in the LIPID MAPS Proteome Database (LMP014982). Gene ID 700876. UniProt F7E4W6.

Map Location: chromosome:8
Similarity: Contains CRAL-TRIO domain.
GO function: phosphatidylinositol-3,4-bisphosphate binding (IEA); phosphatidylinositol-4,5-bisphosphate binding (IEA); transporter activity (IEA)
GO process: embryonic placenta development (IEA); intermembrane transport (IEA); negative regulation of establishment of blood-brain barrier (IEA); response to toxic substance (IEA); vitamin E metabolic process (IEA); vitamin transport (IEA)
GO component: intracellular (IEA)
Domains: CRAL-TRIO domain; CRAL/TRIO, N-terminal domain; Cellular retinaldehyde binding/alpha-tocopherol transport